Operon: lpxP
Organism: Escherichia coli K-12 MG1655
Source: RegulonDB 14.5
Location: 2495645-2496565, forward strand
Promoter sequences: the transcription start is the capital letter

Genes in order:
1. lpxP (b2378): palmitoleoyl acyltransferase

Transcription units:
- lpxP, from promoter lpxPp (sigma24), start -67 from lpxP, sequence tgtcctgactagtctttacactctttacaggaaccattgtcgtacatgatggcccaaccaAttgagtgtaccgctgtcgac. Unrated evidence.
